Lessons from Comparison of Hypoxia Signaling in Plants and Mammals
Lessons from Comparison of Hypoxia Signaling in Plants and Mammals. Catherine M. Doorly, et al. Plants (Basel). 2021 May;10(5):993. PMC8157222, F1

Regulation of oxygen sensing and downstream signals in plants and mammals, with a focus on ubiquitination and sumoylation. Oxygen sensing is mediated by oxygen-dependent enzymes (PCOs in plants, and ADO, PHDs, and FIHs in mammals) that regulate cellular responses to oxygen (O2) levels. These enzymes contribute to the regulation of the stability of transcription factors that act as master regulators of hypoxia response genes (i.e., ERF-VIIs in plants and HIF1α in mammals). Oxidation of N-terminal cysteine residues by PCOs and ADO (in plants and mammals, respectively) results in the degradation of target proteins via the evolutionarily conserved N-degron pathway. In plants, this includes the ERF-VII transcription factors, following their arginylation by ATE enzymes and ubiquitination by the E3 ubiquitin ligase PRT6. In mammals, PHDs and FIHs hydroxylate specific proline and asparagine residues, respectively, on HIF1α, which can then be ubiquitinated by the E3 ubiquitin ligase VHL. A conserved group of E3 ubiquitin ligases, SINAT1/2 in plants and SIAH1a/2 in mammals, also regulate the stability of hypoxia master regulators in plants and mammals. Sumoylation is involved in the regulation of HIF1α; however, there are conflicting reports on its effect on HIF1α.

Possible Homo sapiens genes, matched automatically to the figure's text: ATE1, RGS4, ADO, UBR1, VHL, HIF1A
